SynGO synapse annotation of Tnr
GO-CAM causal activity model. Organism: Mus musculus.
Rationale: Basal synaptic transmission is increased in TN-R deficient mice (Fig. 2B). In turn long term potentiation (LTP) (Fig. 3) is impaired.. Experimental description: "Three- to four-month-old TN-R deficient mice44 with a mixed C57BL/6J×129Ola×129Sv/Ev genetic background (TN-R -/-) and wild-type littermate mice (TN-R +/+) with corresponding genotype were used in experiments". p. 360

Annotated activities:
1. activity of Tnr [electrophysiology assay, field potential recording, knockout: PMID 11377840]
   part of: modulation of chemical synaptic transmission (occurs in Schaffer collateral - CA1 synapse) [PMID 11377840]

2. activity of Tnr [electrophysiology assay, field potential recording, knockout: PMID 11377840]
   part of: modulation of chemical synaptic transmission (occurs in glutamatergic synapse (part of hippocampal formation)) [PMID 11377840]

Gene products: Tnr